1 reaction in ModelSEED biochemistry, ordered through shared intermediates.

1. rxn43704 | unnamed reaction | Xyloglucan <=> D-Glucose + beta D-Galactose + L-Fucose + alpha-D-Xylose

Name of this MetaCyc pathway: xyloglucan degradation I (endoglucanase)
Classes: Xyloglucan Degradation; Glycan Degradation; Polysaccharide Degradation; Polymeric Compound Degradation; Glycan Pathways; Carbohydrate Degradation; Degradation/Utilization/Assimilation